Regulated entity: NDC80
Type: protein
Organism: Homo sapiens
Identifier: O14777
Protein name: Kinetochore protein NDC80 homolog

Curated causal relations that act on it:
NEK2 (Serine/threonine-protein kinase Nek2) up-regulates NDC80 by phosphorylation at Ser165 (LGYPFALsKSSMYTV).
  Evidence (PMID 12386167; Homo sapiens): Phosphorylation of the mitotic regulator protein hec1 by nek2 kinase is essential for faithful chromosome segregation.Hec1 (highly expressed in cancer) plays essential roles in chromosome segregation by interacting through its coiled-coil domains with several proteins that modulate the g(2)/m phase.Nek2 phosphorylates hec1 on serine residue 165, both in vitro and in vivo.

AURKB (Aurora kinase B) down-regulates NDC80 by phosphorylation at Ser44 (KPTFGKLsINKPTSE), Ser5 (sVSSGGAG), Ser15 (SGGAGRLsMQELRSQ).
  Evidence (PMID 20471944; Homo sapiens): To determine whether the combinatorial regulation of the kmn network by aurora b observed in vitro is critical to controlling kinetochore-microtubule attachments in vivo, we next investigated the effect of the phosphomimetic (to aspartate) and nonphosphorylatable (to alanine) mutants of dsn1, knl1, and ndc80 in vertebrate cells. We predicted that both types of mutations in critical phosphorylation sites would affect chromosome segregation, since preventing the inactivation of inappropriately attached kinetochores by aurora b (in the nonphosphorylatable mutant) or constitutively inactivating this attachment (in the phosphomimetic mutant).